OptFlux repository model iCyh755: Vitamin B12 metabolism
Organism: an organism that the file does not name
1 reaction and 1 gene.
The model file names no subsystems; reactions are grouped by the subsystem or pathway that their identifiers have in BiGG, VMH, KEGG or MetaCyc, so a group may be only a fragment of its pathway.

reaction | equation | compartment | EC | gene rule | PMID
threonine-phosphate decarboxylase | H+ + L-Threonine phosphate -> CO2 + (R)-1-Aminopropan-2-yl phosphate | cytosol | - | Cyan8802_3160 | -